ZNF408 (zinc finger protein 408)
Signalling relations curated in SPIKE. Organism: Homo sapiens.

Interacts with: LSM2 (IP) [PMID 14667819, 16189514]; EXOSC2 (Y2H) [PMID 17145710]; MDFI (IP) [PMID 16189514, 16713569]; DDX56 (Y2H) [PMID 17145710]; CALCOCO2 (Y2H) [PMID 16189514, 17145710]; LDOC1 (IP) [PMID 16189514]; GIPC1 (Y2H) [PMID 17145710]; THAP1 (IP) [PMID 16189514, 16713569]; MIF (IP) [PMID 16189514]; RALYL (Y2H) [PMID 16189514]; NOAZFP (Y2H) [PMID 17145710]; PDLIM4 (IP) [PMID 16189514]; KHDRBS3 (IP) [PMID 16189514]; CEP70 (Y2H) [PMID 16189514, 17145710]; DVL3 (IP) [PMID 16189514]; KRTAP4-12 (IP) [PMID 16189514, 16713569]; ZBTB8A (IP) [PMID 16189514]; TOP3B (IP) [PMID 16189514]